DCAF8L1 (Homo sapiens): relations recorded in Comparative Toxicogenomics Database
Gene-to-gene relations here were derived automatically, often by joining two papers through a shared chemical. They need not mean that one gene acts on the other.

DCAF8L1 is affected by CGP 52608 [PMID 28238834]; benzo[a]pyrene [PMID 27901495]; valproic acid [PMID 29154799].
DCAF8L1 is in a complex with RORA.